Left side:
- 1-O-(1Z-hexadecenyl)-2-(5-oxopentanoyl)-sn-glycero-3-phosphocholine [1-O-(1Z-hexadecenyl)-2-(5-oxovaleroyl)-sn-glycero-3-phosphocholine]: CHEBI:142762; formula C29H56NO8P, charge 0; SMILES CCCCCCCCCCCCCC/C=C\OC[C@H](COP(=O)([O-])OCC[N+](C)(C)C)OC(=O)CCCC=O
- NADPH [NADPH(4−)]: CHEBI:57783; formula C21H26N7O17P3, charge -4; SMILES NC(=O)C1=CN([C@@H]2O[C@H](COP(=O)([O-])OP(=O)([O-])OC[C@H]3O[C@@H](n4cnc5c(N)ncnc54)[C@H](OP(=O)([O-])[O-])[C@@H]3O)[C@@H](O)[C@H]2O)C=CC1
- H(+) [hydron]: CHEBI:15378; formula H, charge 1; SMILES [H+]
Right side:
- 1-O-(1Z-hexadecenyl)-2-(5-hydroxypentanoyl)-sn-glycero-3-phosphocholine [1-O-(1Z-hexadecenyl)-2-(5-hydroxyvaleroyl)-sn-glycero-3-phosphocholine]: CHEBI:142763; formula C29H58NO8P, charge 0; SMILES CCCCCCCCCCCCCC/C=C\OC[C@H](COP(=O)([O-])OCC[N+](C)(C)C)OC(=O)CCCCO
- NADP(+) [NADP(3−)]: CHEBI:58349; formula C21H25N7O17P3, charge -3; SMILES NC(=O)c1ccc[n+]([C@@H]2O[C@H](COP(=O)([O-])OP(=O)([O-])OC[C@H]3O[C@@H](n4cnc5c(N)ncnc54)[C@H](OP(=O)([O-])[O-])[C@@H]3O)[C@@H](O)[C@H]2O)c1
Reaction SMILES (left to right): CCCCCCCCCCCCCC/C=C\OC[C@H](COP(=O)([O-])OCC[N+](C)(C)C)OC(=O)CCCC=O.NC(=O)C1=CN([C@@H]2O[C@H](COP(=O)([O-])OP(=O)([O-])OC[C@H]3O[C@@H](N4C=NC5=C4N=CN=C5N)[C@H](OP(=O)([O-])[O-])[C@@H]3O)[C@@H](O)[C@H]2O)C=CC1.[H+]>>CCCCCCCCCCCCCC/C=C\OC[C@H](COP(=O)([O-])OCC[N+](C)(C)C)OC(=O)CCCCO.NC(=O)C1=CC=C[N+]([C@@H]2O[C@H](COP(=O)([O-])OP(=O)([O-])OC[C@H]3O[C@@H](N4C=NC5=C4N=CN=C5N)[C@H](OP(=O)([O-])[O-])[C@@H]3O)[C@@H](O)[C@H]2O)=C1
Status: approved, chemically balanced.

Literature: PMID:17381426, PMID:15465833

These participants make up RHEA:58768: 1-O-(1Z-hexadecenyl)-2-(5-oxopentanoyl)-sn-glycero-3-phosphocholine + NADPH + H(+) = 1-O-(1Z-hexadecenyl)-2-(5-hydroxypentanoyl)-sn-glycero-3-phosphocholine + NADP(+)
